MNXR107193: maltodextrin 1-alpha-D-glucosylmutase

Reaction: Maltodextrin (MNXM727734) = 1-alpha-D-[(1->4)-alpha-D-Glucosyl](n-1)-alpha-D-glucopyranoside (MNXM735660)
Mass and charge balanced.
Compounds:
- Maltodextrin (MNXM727734; keggC:C01935), C18H32O16, charge 0, SMILES OC[C@H]1O[C@H](O[C@H]2[C@H](O)[C@@H](O)[C@@H](O[C@H]3[C@H](O)[C@@H](O)C(O)O[C@@H]3CO)O[C@@H]2CO)[C@H](O)[C@@H](O)[C@@H]1O
- 1-alpha-D-[(1->4)-alpha-D-Glucosyl](n-1)-alpha-D-glucopyranoside (MNXM735660; keggC:C06400), C18H32O16, charge 0, SMILES OC[C@H]1O[C@H](O[C@H]2O[C@H](CO)[C@@H](O[C@H]3O[C@H](CO)[C@@H](O)[C@H](O)[C@H]3O)[C@H](O)[C@H]2O)[C@H](O)[C@@H](O)[C@@H]1O
EC numbers: 5.4.99.15 ((1->4)-alpha-D-glucan 1-alpha-D-glucosylmutase)

The same reaction in each source database:
- KEGG R01824 (maltodextrin 1-alpha-D-glucosylmutase): Maltodextrin <=> 1-alpha-D-[(1->4)-alpha-D-Glucosyl](n-1)-alpha-D-glucopyranoside
